Pathway figure: TLR signaling pathway and ENU-induced mutations that impair TLR-dependent TNF or type I IFN secretion
Paper: Innate immunity and the new forward genetics. Bruce Beutler. Best Pract Res Clin Haematol. ;29(4):379-387. PMC5179328, F3
Candidate Homo sapiens genes, from OCR of the figure and alias matching: HPS5, DTNBP1, SLC15A4, UNC93B1, HCFC2, CSK, PAM, TLR2, TLR4, LTA, TLR5, TLR7, TLR9, TLR3, TLR1, TLR6, CD36, CD14, IRF5, IRF7, TIRAP, MYD88, IRAK4, EIF2AK4, TRAF3, IRAK1, SYK, TRAF6, TBK1, TAB2, TAB1, IRF3, MLKL, IRF9, TNF, RHBDF2, IRF1

Caption: The TLR signaling pathway and ENU-induced mutations that impair TLR-dependent TNF or type I IFN secretion. Following receptor activation, the TLRs recruit combinations of the adapter proteins MyD88, TICAM-1, TICAM-2, and TIRAP. In the MyD88-dependent pathway utilized by all TLRs except TLR3, MyD88 recruits a complex containing the IRAK serine kinases, which then recruits the E3 ubiquitin ligase TRAF6. TRAF6 adds K63-linked polyubiquitin (small white ovals) to itself and to NEMO. The TRAF6 complex recruits TAK1, TAB1, and TAB2, and activation of TAK1 leads to activation of MAP kinase cascades and the IKK complex. The IKK complex phosphorylates IκB, p105, and TPL2, resulting in IκB and p105 ubiquitination and degradation (small pink circles), and thereby releasing NF-κB into the nucleus and permitting TPL2 to become activated, respectively. Activation of p38, ERK, and JNK kinases leads to CREB and AP1 activation, and their subsequent activation of transcription. In plasmacytoid dendritic cells, TLR7 and TLR9 activate a pathway resulting in IRF7-dependent production of type I IFN. The TICAM-1-dependent pathway is utilized only by TLR3 and TLR4, and activates both NF-κB and IRF3 to produce proinflammatory cytokines and type I IFN, respectively. In addition, necroptosis may be induced via RIP3 and MLKL. ENU-induced mutations (red italics) and the genes they affect (black italics) were identified in our lab by forward genetic analysis, first through positional cloning and recently through real-time automated genetic mapping.
